A glycan

## Properties
- Mass: 853.8
- Composition: (Gal)3 (GlcNAc)1 (LFuc)1

## Classification
- Glycan epitopes [br08111.html]

This glycan is (Gal)3 (GlcNAc)1 (LFuc)1.
KEGG glycan G07012

## Cross-references
- CCSD
- GlyTouCan: G41865GQ
- JCGGDB: JCGG-STR012885
